2,4,6-trichlorophenyl 4-nitrophenyl ether
Mus musculus, Comparative Toxicogenomics Database, MeSH C010422

Interactions in context:
- 2,4,6-trichlorophenyl 4-nitrophenyl ether binds to and results in increased activity of NR1I2 protein (PMID 21115097)
